A drug

Properties:
* Type: Monoclonal antibody

Efficacy:
* Antineoplastic, Anti-CD52 antibody

Diseases:
* B-cell chronic lymphocytic leukemia
* Multiple sclerosis

Targets:
* CD52

Interactions:
* Drug interaction

This drug is Alemtuzumab (USAN/INN).
KEGG drug D02802
Also called: Alemtuzumab (genetical recombination) (JAN); Campath (TN); Lemtrada (TN)

Classification:
* Anatomical Therapeutic Chemical (ATC) classification > L ANTINEOPLASTIC AND IMMUNOMODULATING AGENTS > L04 IMMUNOSUPPRESSANTS > L04A IMMUNOSUPPRESSANTS > L04AG Monoclonal antibodies > L04AG06 Alemtuzumab
* USP drug classification > Central Nervous System Agents > Multiple Sclerosis Agents > Alemtuzumab
* Therapeutic category of drugs in Japan > 4  Agents affecting cellular function > 42  Antineoplastics > 429  Miscellaneous > 4291  Other Antitumors
* Target-based classification of drugs > Cell surface molecules and ligands > Other cell surface molecules > CD molecules > CD52
* New drug approvals in Europe [br08329.html] > European public assessment reports (EPAR) authorised medicine
* New drug approvals in Japan [br08318.html] > Drugs with new active ingredients

Comment:
* Therapeutic category: 4291
* ATC code: L04AG06
* Product: D02802<JP/US>

Cross-references:
* CAS: 216503-57-0
* PubChem: 17396960
* NIKKAJI: J2.415.690G
